Atp1a3 mouse PMID:23527305
Organism: Mus musculus
Type: Gene Ontology causal activity model
Gene products: Atp1a3

Activities:
1. activity of Atp1a3 [PMID 23527305]
   occurs in: cerebral cortex [PMID 23527305]
   is causally upstream of or within metabolic process [PMID 23527305]
2. activity of Atp1a3 [PMID 23527305]
   is causally upstream of or within behavior [PMID 23527305]
3. activity of Atp1a3 [PMID 23527305]
   is causally upstream of or within motor behavior [PMID 23527305]
4. activity of Atp1a3 [PMID 23527305]
   is causally upstream of or within cognition [PMID 23527305]
5. activity of Atp1a3 [PMID 23527305]
   is causally upstream of or within cerebral cortex development [PMID 23527305]
6. activity of Atp1a3 [PMID 23527305]
   is causally upstream of or within thalamus development [PMID 23527305]
7. activity of Atp1a3 [PMID 23527305]
   is causally upstream of or within pore complex assembly [PMID 23527305]